A biochemical reaction

[Equation]
Reduced rubredoxin + Superoxide + 2 H+ <=> Oxidized rubredoxin + Hydrogen peroxide

[Compounds]
Hydrogen peroxide (C00027, H2O2)
H+ (C00080, H)
Reduced rubredoxin (C00340)
Oxidized rubredoxin (C00435)
Superoxide (C00704, O2)

This reaction is rubredoxin:superoxide oxidoreductase.
KEGG reaction R05743

[Enzymes]
1.18.99.1 Transferred to (EC 1.15.1.2)

[Cross-references]
RHEA: 21327
